HutC regulon
Xanthomonas axonopodis pv. citri str. 306, RegPrecise 3

Biological process: Histidine utilization
Effector: cis-Urocanic acid
Regulator family: GntR/Others
Regulator locus tag: XAC1640
Regulog: HutC - Xanthomonadales
Regulator type: Transcription factor
Regulation mode: repressor
Size: 5 genes in 2 operons
Method: comparative genomics reconstruction; positions are relative to the first gene's start codon

Regulated operons:
Operon hutI-hutH-hutG-hutU
  Site: TCTATTGTATATACATATCA at -39 (score 4.6)
  hutI (XAC1638): Imidazolonepropionase (EC 3.5.2.7)
  hutH (XAC1637): Histidine ammonia-lyase (EC 4.3.1.3)
  hutG (XAC1636): N-formylglutamate deformylase (EC 3.5.1.68)
  hutU (XAC1635): Urocanate hydratase (EC 4.2.1.49)
Operon hutF
  Site: TGATATGTATATACAATAGA at -56 (score 4.4)
  hutF (XAC1639): Formiminoglutamic iminohydrolase (EC 3.5.3.13)
